Chorismate biosynthesis in Actinobacillus pleuropneumoniae serotype 3 (strain JL03)

Class: Metabolic intermediate biosynthesis

Sub-pathway: chorismate from D-erythrose 4-phosphate and phosphoenolpyruvate
Step 3 of 7: 3-dehydroquinate dehydratase, gene aroQ (APJL_1905), UniProt B0BTE1, EC 4.2.1.10
  3-dehydroquinate = 3-dehydroshikimate + H2O [RHEA:21096]
  Function: Catalyzes a trans-dehydration via an enolate intermediate.
  Evidence for the pathway: by sequence model
Step 4 of 7: Shikimate dehydrogenase (NADP(+)), gene aroE (APJL_1158), UniProt B0BQ79, EC 1.1.1.25
  shikimate + NADP(+) = 3-dehydroshikimate + NADPH + H(+) [RHEA:17737]
  Evidence for the pathway: by sequence model
Step 5 of 7: Shikimate kinase, gene aroK (APJL_0195), UniProt B0BSJ7, EC 2.7.1.71
  shikimate + ATP = 3-phosphoshikimate + ADP + H(+) [RHEA:13121]
  Cofactors: Mg(2+)
  Location: Cytoplasm
  Evidence for the pathway: by sequence model
Step 6 of 7: 3-phosphoshikimate 1-carboxyvinyltransferase, gene aroA (APJL_0697), UniProt B0BNY1, EC 2.5.1.19
  3-phosphoshikimate + phosphoenolpyruvate => 5-O-(1-carboxyvinyl)-3-phosphoshikimate + phosphate [RHEA:21256]
  Location: Cytoplasm
  Function: Catalyzes the transfer of the enolpyruvyl moiety of phosphoenolpyruvate (PEP) to the 5-hydroxyl of shikimate-3-phosphate (S3P) to produce enolpyruvyl shikimate-3-phosphate and inorganic phosphate.
  Evidence for the pathway: by sequence model
Step 7 of 7: Chorismate synthase, gene aroC (APJL_0749), UniProt B0BP27, EC 4.2.3.5
  5-O-(1-carboxyvinyl)-3-phosphoshikimate = chorismate + phosphate [RHEA:21020]
  Cofactors: FMNH2
  Evidence for the pathway: by sequence model
